Pathway figure: Potential Role of miRNA-Regulated Autophagy in Alzheimer’s Disease
Paper: The Potential Role of miRNA-Regulated Autophagy in Alzheimer’s Disease. Hu Zhang, et al. Int J Mol Sci. 2022 Jul;23(14):7789. PMC9317523, F3

Caption: The molecular mechanisms of miRNAs for regulating autophagy in AD upon exercise, drug, natural product and traditional Chinese herb interventions. (A) Appropriate exercise can improve mitochondrial dynamics by inhibiting miR-34a and activate autophagy by inhibiting miR-34a and miR-130. (B) Sodium valproate can reduce the expression of LC3-II by up-regulating the expression of miR-34c-5p and reducing the stability of ATG4B mRNA. (C) Tiaoxinfang, Ampelopsin and urolithin A can delay brain aging through the activation of autophagy by inhibiting miR-34a/SIRT1/mTOR signaling pathway. The → and ┤ in black color represent the promotion and inhibition, respectively.
